Tyrosine-protein kinase Lyn with Phosphate (Tyrosine-protein kinase Lyn, LYN, UniProt P07948)

Organism: Homo sapiens
Cofactors: Phosphate
EC: 2.7.10.2

Regulation
Tyrosine-protein kinase Lyn activates (+) Tyrosine-protein kinase Lyn with Phosphate
Tyrosine-protein kinase Lyn with Phosphate activates (+) B-cell linker protein with Phosphate